Mass spectrometry-based quantitative proteomics and phosphoproteomic profiling in MDA-MB-231 cells treated with TGFB1 in the absence or presence of SFN
Sulforaphane suppresses metastasis of triple-negative breast cancer cells by targeting the RAF/MEK/ERK pathway. Ying Zhang, et al. NPJ Breast Cancer. 2022;8:40. PMC8948359, F4

a The workflow of the mass spectrometry-based phosphoproteomic analysis. b Principal-component analysis of all identified normal proteins and phosphorylation sites shows that samples cluster tightly according to biology. The log2 ratios of normal proteins and phosphorylation sites in the control group was defaulted to 0.
